MNXR146912: cis-2-enoyl-CoA reductase (NADPH)

Reaction: NADP(+) + an acyl-CoA = NADPH + a (2Z)-2-enoyl-CoA
Not balanced or not checked.
Compounds:
- NADP(+) (MNXM5; chebi:58349), C21H25N7O17P3, charge -3, SMILES NC(=O)C1=CC=C[N+]([C@@H]2O[C@H](COP(=O)([O-])OP(=O)([O-])OC[C@H]3O[C@@H](N4C=NC5=C4N=CN=C5N)[C@H](OP(=O)([O-])[O-])[C@@H]3O)[C@@H](O)[C@H]2O)=C1
- an acyl-CoA (MNXM729253; metacycM:ACYL-COA), C22H31N7O17P3S*, charge -4, SMILES [*]C(=O)SCCNC(=O)CCNC(=O)[C@H](O)C(C)(C)COP(=O)([O-])OP(=O)([O-])OC[C@H]1O[C@@H](N2C=NC3=C2N=CN=C3N)[C@H](O)[C@@H]1OP(=O)([O-])[O-]
- NADPH (MNXM738702; chebi:57783), C21H26N7O17P3, charge -4, SMILES NC(=O)C1=CN([C@@H]2O[C@H](COP(=O)([O-])OP(=O)([O-])OC[C@H]3O[C@@H](N4C=NC5=C4N=CN=C5N)[C@H](OP(=O)([O-])[O-])[C@@H]3O)[C@@H](O)[C@H]2O)C=CC1
- a (2Z)-2-enoyl-CoA (MNXM743849; metacycM:Cis-2-enoyl-CoAs), C25H35N7O17P3S*, charge -4, SMILES [*]C/C=C\C(=O)SCCNC(=O)CCNC(=O)[C@H](O)C(C)(C)COP(=O)([O-])OP(=O)([O-])OC[C@H]1O[C@@H](N2C=NC3=C2N=CN=C3N)[C@H](O)[C@@H]1OP(=O)([O-])[O-]
EC numbers: 1.3.1.37 (cis-2-enoyl-CoA reductase (NADPH))

The same reaction in each source database:
- MetaCyc CIS-2-ENOYL-COA-REDUCTASE-NADPH-RXN: an acyl-CoA + NADP+ = a (2Z)-2-enoyl-CoA + NADPH + H+
